cellulase (GH12) (EC 3.2.1.4): catalytic mechanism

The glycosyl hydrolase family 12 member CelB is able to catalyse the breakdown of cellulose into glucose with retention of anomeric configuration. As a result, it is part of the endoglucanase clan GH-C which also includes the family 11 Xylanases, with a common fold and catalytic mechanism defining the clan.
Reference protein: Q54331
Reaction: water (CHEBI:15377) + cellotetraose (CHEBI:62974) => 2 cellobiose (CHEBI:17057)

Mechanism proposal 1 (rating 3 of 3): The reaction proceeds via a double displacement mechanism. Initial attack of the nucleophilic residue Glu 120 on the anomeric carbon of the beta-1-4-glycosidic bond results in cleavage of the bond, assisted by protonation of the leaving group at the 1C OH by Glu 203. This leads to a covalently bound enzyme intermediate, hydrolysis of which is achieved by a water molecule activated by deprotonation by Glu 203, releasing the products and regenerating the catalytically active forms of the nucleophilic and acid-base glutamates.
Step 1. Glu120 performs a nucleophilic attack on the anomeric carbon this causes the cleavage of the glycosidic bond assisted by Glu203 protonating the leaving group.
Step 2. Glu203 activates a water molecule which hydrolyses the intermediate.
Chemical components: intermediate terminated, overall product formed, bimolecular nucleophilic substitution, hydrolysis, overall reactant used, intermediate formation, proton transfer
References: The Crystal Structure of a 2-Fluorocellotriosyl Complex of theStreptomyceslividansEndoglucanase CelB2 at 1.2 Å Resolution†,‡ (PMID:10200171); doi:doi:10.1016/j.jmb.2005.11.004

Catalytic residues:
- Glu243 (Glu203 in PDB 2nlr chain A, CATH 2.60.120.180): activator, increase nucleophilicity, promote heterolysis, proton acceptor, proton donor
- Glu160 (Glu120 in PDB 2nlr chain A, CATH 2.60.120.180): covalently attached, nucleofuge, nucleophile
